TRAC
Organism: Homo sapiens

Complexes listed under this subunit:
TRAC x4, TRB x4 [PDB; PDB:8yj3]
TRAC x2 [PDB; PDB:3qjf, PDB:3qeu, PDB:3skn]
TRAC, CD3D, CD3E x2, CD3G, TRGC1, CD247 x2 [PDB; PDB:8wyi]
TRBC2 x2, TRAC x2, HLA-DPB1 x2, HLA-DPA1 x2 [PDB; PDB:4p4k]
H9BNV4, TRAC, CD3D, CD3E x2, CD3G, TRB, CD247 x2 [PDB; PDB:9c3e]
TRBC2 x2, TRAC x2 [PDB; PDB:4ww1, PDB:4onh, PDB:2eys, PDB:2eyr, PDB:2eyt, PDB:4udt]
TRAC, CD3D, CD3E x2, CD3G, TRB, CD247 x2 [PDB; PDB:6jxr, PDB:7fjf, PDB:7fje, PDB:7fjd]
TRAC x2, TRBC1 x2 [PDB; PDB:2bnu, PDB:3dx9, PDB:8rvd, PDB:9nii, PDB:2vlm, PDB:1kgc, PDB:4jfh, PDB:7ryl]
TCR: TRAC, TRBC1, CD3D, CD3E x2, CD3G, CD247 x2 [ComplexPortal, PDB, SIGNOR; PMID 31461748, 14755292, 29789755; PDB:9bbc, PDB:1xiw]
Alpha-beta T cell receptor complex, TRBC2 variant: TRBC2, TRAC, CD3D, CD3E, CD3G, CD247 [ComplexPortal; PMID 31461748, 14755292, 29789755; PDB:6jxr, PDB:1xiw]